Organism: Homo sapiens

Regulation collected from pathway and interaction resources:
1. Binding partners, no direction known: PRPF31 [HINT, HuRI, IntAct; PMID 25910212, 32296183]; RBM3 [HuRI, IntAct; PMID 25416956, 29892012]; RBMX [HuRI, IntAct; PMID 32296183]; SNRPA [HuRI, IntAct; PMID 30886144, 32296183]; ZNF317 [HuRI, IntAct; PMID 21516116, 25416956, 31515488]

Intercellular roles and location: intracellular

Target: RBMY1A1
Identifier: P0DJD3
Protein name: RNA-binding motif protein, Y chromosome, family 1 member A1